Ligand: IL27
Organism: Homo sapiens
Protein name: Interleukin-27 subunit alpha

Receptors in cell-cell communication lists:
IL27RA (Interleukin-27 receptor subunit alpha): listed by Baccin 2019 (via LIANA), CellTalkDB, Cellinker (via LIANA), ConnectomeDB2025, EMBRACE (via LIANA), Guide to Pharmacology (via LIANA), LRdb, NicheNet v1, NicheNet v2, OmniPath ligrecextra, Qiao 2014, Ramilowski 2015, connectomeDB2020, iTALK; secreted ligand; literature supported; predicted; stimulation; cytokine; PMID 12121660, 17318299, 14764690, 23331499, 36930708, 35579417, 18988627
IL6ST (Interleukin-6 receptor subunit beta): listed by ConnectomeDB2025, Guide to Pharmacology (via LIANA), NicheNet v1, OmniPath ligrecextra; inferred from the human pair; predicted; stimulation; PMID 21057510, 36930708, 35579417
IL6R (Interleukin-6 receptor subunit alpha): listed by NicheNet v1; predicted